4-methylumbelliferyl glucoside
Homo sapiens, Comparative Toxicogenomics Database, MeSH C014110

Interactions in context:
- GAA gene SNP inhibits the reaction [GAA protein results in increased metabolism of 4-methylumbelliferyl glucoside] (PMID 21963784, 21963784)
- GAA protein results in increased metabolism of 4-methylumbelliferyl glucoside (PMID 21963784)
